nfe2l2b (ZFIN:ZDB-GENE-120320-3)
Organism: Danio rerio
Type: Gene Ontology causal activity model

Annotated activities:
- nfe2l2b acts causally upstream of or within negative regulation of transcription by RNA polymerase II (part of response to oxidative stress) [PMID 22174413]
Other statements:
- nfe2l2b (located in cytoplasm) [PMID 22174413]
- nfe2l2b (located in nucleus) [PMID 22174413]